Organism: Salmonella enteritidis PT4 (strain P125109)

Member: Glycogen synthase, gene glgA (SEN3359), UniProt B5R394, EC 2.4.1.21
  [(1->4)-alpha-D-glucosyl](n) + ADP-alpha-D-glucose = [(1->4)-alpha-D-glucosyl](n+1) + ADP + H(+) [RHEA:18189]
  Evidence for the pathway: by sequence model
Member: Glucose-1-phosphate adenylyltransferase, gene glgC (SEN3360), UniProt B5R395, EC 2.7.7.27
  alpha-D-glucose 1-phosphate + ATP + H(+) = ADP-alpha-D-glucose + diphosphate [RHEA:12120]
  Regulation: Allosterically activated by fructose-1,6-bisphosphate (F16BP) and inhibited by AMP.
  Function: Involved in the biosynthesis of ADP-glucose, a building block required for the elongation reactions to produce glycogen. Catalyzes the reaction between ATP and alpha-D-glucose 1-phosphate (G1P) to produce pyrophosphate and ADP-Glc.
  Evidence for the pathway: by sequence model

Pathway: glycogen biosynthesis (glycan biosynthesis) in Salmonella enteritidis PT4 (strain P125109).
